Regulator: miR-199a
Type: microRNA
Organism: Homo sapiens
Identifier: URS0000759977_9606

Targets:
1. miR-199a (microRNA) up-regulates the activity of MTOR. PMID 26055960
2. miR-199a (microRNA) up-regulates the activity of RPS6. PMID 21986534